Pathway figure: Diversity in endothelium- dependent dilator pathways in the human microcirculation
Paper: Diversity in Mechanisms of Endothelium-Dependent Vasodilation in Health and Disease. Matthew J. Durand, et al. Microcirculation. ;20(3):239-247. PMC3625248, F2

Caption: Diversity in endothelium- dependent dilator pathways in the human microcirculation. Depending on the stimulus/agonist applied and the vessel origin, a variety of pathway mediators, including NO, prostanoids, reactive oxygen species, and cytochrome P450 metabolites, contribute to endothelium-dependent dilation. Abbreviations similar to . CAD (coronary artery disease); DM (diabetes); H2O2 (hydrogen peroxide); HCA (human coronary arterioles); IBD (inflammatory bowel disease); Nl (normal); PG (prostaglandin); PGD2 (prostaglandin D2); SOD (superoxide dismutase).
